Pathway: retinol metabolism
Organism: Macaca fuscata fuscata (Japanese macaque)

Class: Cofactor metabolism

Member: Cytochrome P450 1A2, gene CYP1A2, UniProt Q4H4C3, EC 1.14.14.1, 4.2.1.152
  an organic molecule + reduced [NADPH--hemoprotein reductase] + O2 => an alcohol + oxidized [NADPH--hemoprotein reductase] + H2O + H(+) [RHEA:17149]
  17beta-estradiol + reduced [NADPH--hemoprotein reductase] + O2 => 2-hydroxy-17beta-estradiol + oxidized [NADPH--hemoprotein reductase] + H2O + H(+) [RHEA:47212]
  17beta-estradiol + reduced [NADPH--hemoprotein reductase] + O2 => 4-hydroxy-17beta-estradiol + oxidized [NADPH--hemoprotein reductase] + H2O + H(+) [RHEA:47280]
  estrone + reduced [NADPH--hemoprotein reductase] + O2 => 2-hydroxyestrone + oxidized [NADPH--hemoprotein reductase] + H2O + H(+) [RHEA:47208]
  estrone + reduced [NADPH--hemoprotein reductase] + O2 => 4-hydroxyestrone + oxidized [NADPH--hemoprotein reductase] + H2O + H(+) [RHEA:47292]
  cholesterol + reduced [NADPH--hemoprotein reductase] + O2 => 25-hydroxycholesterol + oxidized [NADPH--hemoprotein reductase] + H2O + H(+) [RHEA:50256]
  all-trans-retinol + reduced [NADPH--hemoprotein reductase] + O2 => all-trans-retinal + oxidized [NADPH--hemoprotein reductase] + 2 H2O + H(+) [RHEA:42092]
  all-trans-retinal + reduced [NADPH--hemoprotein reductase] + O2 => all-trans-retinoate + oxidized [NADPH--hemoprotein reductase] + H2O + 2 H(+) [RHEA:42088]
  (5Z,8Z,11Z,14Z)-eicosatetraenoate + reduced [NADPH--hemoprotein reductase] + O2 => (14R,15S)-epoxy-(5Z,8Z,11Z)-eicosatrienoate + oxidized [NADPH--hemoprotein reductase] + H2O + H(+) [RHEA:49860]
  (5Z,8Z,11Z,14Z)-eicosatetraenoate + reduced [NADPH--hemoprotein reductase] + O2 => (14S,15R)-epoxy-(5Z,8Z,11Z)-eicosatrienoate + oxidized [NADPH--hemoprotein reductase] + H2O + H(+) [RHEA:49856]
  (5Z,8Z,11Z,14Z,17Z)-eicosapentaenoate + reduced [NADPH--hemoprotein reductase] + O2 => (17R,18S)-epoxy-(5Z,8Z,11Z,14Z)-eicosatetraenoate + oxidized [NADPH--hemoprotein reductase] + H2O + H(+) [RHEA:39779]
  (4Z,7Z,10Z,13Z,16Z,19Z)-docosahexaenoate + reduced [NADPH--hemoprotein reductase] + O2 => (19R,20S)-epoxy-(4Z,7Z,10Z,13Z,16Z)-docosapentaenoate + oxidized [NADPH--hemoprotein reductase] + H2O + H(+) [RHEA:52120]
  (5S)-hydroperoxy-(6E,8Z,11Z,14Z)-eicosatetraenoate => 5-oxo-(6E,8Z,11Z,14Z)-eicosatetraenoate + H2O [RHEA:48632]
  (12S)-hydroperoxy-(5Z,8Z,10E,14Z)-eicosatetraenoate => 12-oxo-(5Z,8Z,10E,14Z)-eicosatetraenoate + H2O [RHEA:37947]
  (15S)-hydroperoxy-(5Z,8Z,11Z,13E)-eicosatetraenoate => 15-oxo-(5Z,8Z,11Z,13E)-eicosatetraenoate + H2O [RHEA:48636]
  (13S)-hydroperoxy-(9Z,11E)-octadecadienoate => 13-oxo-(9Z,11E)-octadecadienoate + H2O [RHEA:48716]
  (5Z,8Z,11Z,14Z)-eicosatetraenoate + reduced [NADPH--hemoprotein reductase] + O2 => 13-hydroxy-(5Z,8Z,11Z,14Z)-eicosatetraenoate + oxidized [NADPH--hemoprotein reductase] + H2O + H(+) [RHEA:52292]
  (5Z,8Z,11Z,14Z)-eicosatetraenoate + reduced [NADPH--hemoprotein reductase] + O2 => 19-hydroxy-(5Z,8Z,11Z,14Z)-eicosatetraenoate + oxidized [NADPH--hemoprotein reductase] + H2O + H(+) [RHEA:39759]
  (9Z,12Z)-octadecadienoate + reduced [NADPH--hemoprotein reductase] + O2 => 11-hydroxy-(9Z,12Z)-octadecadienoate + oxidized [NADPH--hemoprotein reductase] + H2O + H(+) [RHEA:52284]
  Cofactors: heme
  Location: Endoplasmic reticulum membrane; Peripheral membrane protein. Microsome membrane; Peripheral membrane protein
  Function: A cytochrome P450 monooxygenase involved in the metabolism of various endogenous substrates, including fatty acids, steroid hormones and vitamins. Mechanistically, uses molecular oxygen inserting one oxygen atom into a substrate, and reducing the second into a water molecule, with two electrons provided by NADPH via cytochrome P450 reductase (NADPH--hemoprotein reductase). Catalyzes the hydroxylation of carbon-hydrogen bonds. Exhibits high catalytic activity for the formation of hydroxyestrogens from estrone (E1) and 17beta-estradiol (E2), namely 2-hydroxy E1 and E2. Metabolizes cholesterol toward 25-hydroxycholesterol, a physiological regulator of cellular cholesterol homeostasis. May act as a major enzyme for all-trans retinoic acid biosynthesis in the liver. Catalyzes two successive oxidative transformation of all-trans retinol to all-trans retinal and then to the active form all-trans retinoic acid. Primarily catalyzes stereoselective epoxidation of the last double bond of polyunsaturated fatty acids (PUFA), displaying a strong preference for the (R,S) stereoisomer. Catalyzes bisallylic hydroxylation and omega-1 hydroxylation of PUFA. May also participate in eicosanoids metabolism by converting hydroperoxide species into oxo metabolites (lipoxygenase-like reaction, NADPH-independent). Plays a role in the oxidative metabolism of xenobiotics. Catalyzes the N-hydroxylation of heterocyclic amines and the O-deethylation of phenacetin. Metabolizes caffeine via N3-demethylation.
  Evidence for the pathway: by similarity
